EC 1.1.1.32: mevaldate reductase (BRENDA)
Class: Oxidoreductases > Acting on the CH-OH group of donors > With NAD+ or NADP+ as acceptor
transferred to EC 1.1.1.1

Ngan, H.L.; Popjak, G. Stereochemistry of the reaction catalyzed by mevaldate reductase (1975), Bioorg. Chem., 4, 166-180.
Organisms: Sus scrofa
Reaction and mechanism: (R)-mevalonate + NAD+ = mevaldate + NADH + H+ (stereospecific insertion of hydride into C-5, hydride is added from the re-face of carbonyl group in 3R and 3S-isomers)
Natural substrates and products: (R)-3-hydroxy-3-methyl-5-oxovaleric acid + NADH -> (R)-3-hydroxy-3-methyl-5-hydroxyvaleric acid + NAD+; (S)-3-hydroxy-3-methyl-5-oxovaleric acid + NADH -> (S)-3-hydroxy-3-methyl-5-hydroxyvaleric acid + NAD+
Substrates and products: (R)-3-hydroxy-3-methyl-5-oxovaleric acid + NADPH -> (R)-3-hydroxy-3-methyl-5-hydroxyvaleric acid + NADP+
Cofactors: NADH
Specific activity: 0.2 µmol/min/mg (partially purified liver enzyme)
Source tissue: liver

Schlesinger, M.J.; Coon, M.J. Reduction of mevaldic acid to mevalonic acid by a partially purified enzyme from liver (1961), J. Biol. Chem., 236, 2421-2424.
Organisms: Rattus norvegicus, Sus scrofa
Reaction and mechanism: (R)-mevalonate + NAD+ = mevaldate + NADH + H+ (formation of mevalonic acid is strongly favoured) [Sus scrofa]
Natural substrates and products: (R)-3-hydroxy-3-methyl-5-oxovaleric acid + NADH => (R)-3-hydroxy-3-methyl-5-hydroxyvaleric acid + NAD+ [Sus scrofa]; (S)-3-hydroxy-3-methyl-5-oxovaleric acid + NADH => (S)-3-hydroxy-3-methyl-5-hydroxyvaleric acid + NAD+ [Sus scrofa]
Substrates and products: (R)-3-hydroxy-3-methyl-5-oxovaleric acid + NADPH => (R)-3-hydroxy-3-methyl-5-hydroxyvaleric acid + NADP+ [Sus scrofa]; mevaldate + NADH + H+ <=> (R)-mevalonate + NAD+ [Sus scrofa]
Cofactors: NADH [Sus scrofa]; NADPH [Rattus norvegicus]
Inhibitors (-): (R,S)-mevaldate (20 mM or higher) [Sus scrofa]
KM: 0.003 mM for NADH [Sus scrofa]; 0.09 mM for NADPH [Sus scrofa]; 4 mM for mevaldate [Sus scrofa]
Specific activity: 0.63 µmol/min/mg (partially purified liver enzyme) [Sus scrofa]
Source tissue: liver [Rattus norvegicus, Sus scrofa]
pH optimum: 5.4 [Sus scrofa]
pH range: 4.6-6.9 [Sus scrofa]
Purification: ammonium sulfate precipitation, calcium phosphate gel, DEAE-cellulose, bentonite precipitation [Sus scrofa]

Coon, M.J.; Kupiecki, F.P.; Dekker, E.E.; Schlesinger, M.J.; del Campillo, E. The enzymic synthesis of branched-chain acids (1954), CIBA Symposium on the biosynthesis of terpenes and sterols (Wolstenholme, G. E. W. ; O. Conner, M. , eds), , 62-72.
Organisms: Sus scrofa
Reaction and mechanism: (R)-mevalonate + NAD+ = mevaldate + NADH + H+ (formation of mevalonic acid is strongly favoured)
Natural substrates and products: (R)-3-hydroxy-3-methyl-5-oxovaleric acid + NADH => (R)-3-hydroxy-3-methyl-5-hydroxyvaleric acid + NAD+; (S)-3-hydroxy-3-methyl-5-oxovaleric acid + NADH => (S)-3-hydroxy-3-methyl-5-hydroxyvaleric acid + NAD+
Substrates and products: (R)-3-hydroxy-3-methyl-5-oxovaleric acid + NADPH => (R)-3-hydroxy-3-methyl-5-hydroxyvaleric acid + NADP+
Cofactors: NADH
Source tissue: heart; kidney; liver